acetoxybutynylbithiophene deacetylase
EC 3.1.1.54
Class: Hydrolases > Acting on ester bonds > Carboxylic-ester hydrolases
Systematic name: 5-(4-acetoxybut-1-ynyl)-2,2'-bithiophene O-acetylhydrolase
Also called: acetoxybutynylbithiophene esterase; 5-(4-acetoxy-1-butynyl)-2,2'-bithiophene:acetate esterase

[Reaction]
5-(4-acetoxybut-1-ynyl)-2,2'-bithiophene + H2O = 5-(4-hydroxybut-1-ynyl)-2,2'-bithiophene + acetate

[Reactions in KEGG]
5-(4-Acetoxybut-1-ynyl)-2,2'-bithiophene + H2O <=> 5-(4-Hydroxybut-1-ynyl)-2,2'-bithiophene + Acetate (R04490)

[Substrates]
5-(4-acetoxybut-1-ynyl)-2,2'-bithiophene; H2O

[Products]
5-(4-hydroxybut-1-ynyl)-2,2'-bithiophene; acetate

[Comment]
The enzyme is highly specific.

[History]
EC 3.1.1.54 created 1986

[References]
Sutfeld R and Towers GHN. 5-(4-Acetoxy-1-butinyl)-2,2'-bithiophene:acetate esterase from Tagetes patula. Phytochemistry 21:277-279 (1982)
